# poly-beta-1,6-N-acetyl-D-glucosamine synthesis protein
KEGG ortholog K21461
Symbol: icaD

Pathways:
* Exopolysaccharide biosynthesis (map00543)

References:
* Gerke C et al. Characterization of the N-acetylglucosaminyltransferase activity involved in the biosynthesis of the Staphylococcus epidermidis polysaccharide intercellular adhesin. J Biol Chem 273:18586-93 (1998) PMID:9660830
